# Fur regulon

Organism: Vibrio vulnificus MO6-24/O
Source: CollecTF

Repressed targets (5):
- VVMO6_00535: site TGACATTACTGTTCATTTA at NC_014965.1:597080-597098, Ad-hoc quantitative phenotype observation, DNAse footprinting, EMSA, Luciferase reporter assay, qRT-PCR [RNA], Site directed mutagenesis, Visual sequence inspection, PMID 23716618; site AATTATTAAAACAATCAAT at NC_014965.1:597003-597021, Ad-hoc quantitative phenotype observation, DNAse footprinting, EMSA, Luciferase reporter assay, qRT-PCR [RNA], Site directed mutagenesis, Visual sequence inspection, PMID 23716618
Operon VVMO6_03880 to VVMO6_03881
  - VVMO6_03880: site TATTTTCAGGATTATTAAT at NC_014966.1:1037239-1037257, Ad-hoc quantitative phenotype observation, DNAse footprinting, EMSA, Luciferase reporter assay, Site directed mutagenesis, Western blot (quantitative) expression analysis, PMID 23560801
  - VVMO6_03881
Operon VVMO6_04199 to VVMO6_04198
  - VVMO6_04199: site GTTAATGATAATTATTATC at NC_014966.1:1410206-1410224, DNAse footprinting, EMSA, Luciferase reporter assay, PMID 22696215
  - VVMO6_04198

Regulator gene: P33117
